MNXR116455: reaction in the MetaNetX namespace

Reaction: a holo-[aryl-carrier protein] (MNXM1089763) + N(1)-(3,4-dihydroxybenzoyl)-N(8)-citryl-spermidine (MNXM12409) + H(+) (MNXM1) = O-[S-(3,4-dihydroxybenzoyl)pantetheine-4'-phosphoryl]serine residue (MNXM6851) + N(8)-citryl-spermidine (MNXM8916)
Mass and charge balanced.
EC numbers: 2.3.2

The same reaction in each source database:
- MetaCyc RXN-10677: a 3,4-dihydroxybenzoyl-[aryl-carrier protein] + N-citryl-spermidine => N1-(3,4-dihydroxybenzoyl)-N8-citryl-spermidine + a holo-[aryl-carrier protein] + H+
